Ortholog: putative serine protease PepD
KEGG ortholog K08372
Symbol: pepD
EC: 3.4.21.-

Pathways:
Two-component system (map02020)

Functional classification:
KEGG Orthology (KO) > Brite Hierarchies > Protein families: metabolism > Peptidases and inhibitors
Peptidases and inhibitors > Serine peptidases > Family S1: chymotrypsin family

Genes in model organisms:
Mycobacterium tuberculosis H37Rv: pepD

Cross-references:
COG: COG0265

References:
White MJ et al. The HtrA-like serine protease PepD interacts with and modulates the Mycobacterium tuberculosis 35-kDa antigen outer envelope protein. PLoS One 6:e18175 (2011) doi:10.1371/journal.pone.0018175
